# puuDRCBE

Organism: Escherichia coli K-12 MG1655
Source: RegulonDB 14.5
Location: 1361120-1366815, forward strand
Promoter sequences: the transcription start is the capital letter

Genes in order:
1. puuD (b1298): γ-glutamyl-γ-aminobutyrate hydrolase
2. puuR (b1299): DNA-binding transcriptional repressor PuuR
3. puuC (b1300): γ-glutamyl-γ-aminobutyraldehyde dehydrogenase
4. puuB (b1301): γ-glutamylputrescine oxidase
5. puuE (b1302): 4-aminobutyrate aminotransferase PuuE

Transcription units:
- puuD, puuR, puuC, puuB, puuE, from promoter puuDp (sigma38), start -68 from puuD, sequence atgtttgtcaaatgttaaattgagtttgcaaaaatgaaaacccactgctagattgaaaaaAtattgaacataaaggtcatt; repressed by ArcA-phosphorylated, PuuR, CRP-cyclic-AMP. Strong evidence, PMID 22522900, 15590624, 31864087, 15659690, 16499623.
- puuC, puuB, puuE, from promoter puuCp (sigma38), start -15 from puuC, sequence catacggcccggggatctctgcgccctgacgttcacaaactgcatatatctgatagacgtGaaacaggagtcataatgaat; repressed by DNA-binding transcriptional regulator PtrR-L-glutamine. Weak evidence, PMID 21398637.
